RPL9P25 (Homo sapiens): relations recorded in Comparative Toxicogenomics Database

RPL9P25 is affected by chloropicrin [PMID 28476498].